Defective SLC11A2 causes hypochromic microcytic anemia, with iron overload 1 (AHMIO1)

Organism: Homo sapiens
Source: Reactome R-HSA-5619048

Parent pathway: SLC transporter disorders

The primary site for absorption of dietary iron is the duodenum. Ferrous iron (Fe2+) is taken up from the gut lumen across the apical membranes of enterocytes and released into the portal vein circulation across basolateral membranes. The human gene SLC11A2 encodes the divalent cation transporter DCT1 (NRAMP2, Natural resistance-associated macrophage protein 2). DCT1 resides on the apical membrane of enterocytes and mediates the uptake of many metal ions, particularly ferrous iron, into these cells. Defects in SLC11A2 can cause hypochromic microcytic anemia, with iron overload 1 (AHMIO1; MIM:206100), a blood disorder characterised by high serum iron, large hepatic iron deposition, abnormal haemoglobin content in erythrocytes which are reduced in size and absence of sideroblasts and stainable bone marrow iron store (Shawki et al. 2012, Iolascon & De Falco 2009).
Evidence (PubMed): 19786204, 23177986

Steps:

1. Defective SLC11A2 does not cotransport Fe2+, H+ from extracellular region to cytosol
The primary site for absorption of dietary iron is the duodenum. Ferrous iron (Fe2+) is taken up from the gut lumen across the apical membranes of enterocytes and released into the portal vein circulation across basolateral membranes. The human gene SLC11A2 encodes the divalent cation transporter DCT1 (NRAMP2, Natural resistance-associated macrophage protein 2). DCT1 resides on the apical membrane of enterocytes and mediates the uptake of many metal ions, particularly ferrous iron, into these cells. Defects in SLC11A2 can cause hypochromic microcytic anemia, with iron overload 1 (AHMIO1; MIM:206100), a blood disorder characterised by high serum iron, large hepatic iron deposition, abnormal haemoglobin content in erythrocytes which are reduced in size and absence of sideroblasts and stainable bone marrow iron store.
Mutations in SLC11A2 that cause AHMIO1 include E399D, 310delCTT, R416C, V114del and G212V (Mims et al. 2005, Iolascon et al. 2006, Beaumont et al. 2006).
Failed reaction: it does not take place, and no products form. Normal inputs: H+ + Fe2+
Takes place in: extracellular region
Defective catalyst: SLC11A2 mutants [plasma membrane], lacking its normal iron ion transmembrane transporter activity
Where:
  SLC11A2 mutants = any of SLC11A2 L104_P142del, SLC11A2 E399D, SLC11A2 G212V, SLC11A2 R416C, SLC11A2 V114del
  SLC11A2 L104_P142del: with Deletion of residues 104 to 142
  SLC11A2 V114del: with Deletion of residues 114 to 114
Evidence (PubMed): 16160008, 15459009, 16439678

Members (1): SLC11A2